Alkaline phosphatase (phoA, b0383, UniProt P00634); also called APase

Organism: Escherichia coli K-12 MG1655
EC: 3.1.3.1
Location: Periplasm
General function: Involved in catalytic activity
Specific function: A phosphate monoester + H(2)O = an alcohol + phosphate

Reactions:
NADP + Water => NAD + Phosphate

Metabolites:
4-Nitrophenol; 4-nitrophenylphosphate; 7,8-Dihydroneopterin; Adenosine; Adenosine monophosphate; Dihydroneopterin triphosphate; Hydrogen (gas); Inorganic phosphate; NAD; NADP; Phosphate; Phosphonate; Water

Gene Ontology:
Function: catalytic activity; hydrolase activity; hydrolase activity, acting on ester bonds; phosphatase activity; phosphoric ester hydrolase activity
Process: metabolic process

References:
PMID 2345142, PMID 9278503, PMID 7022451, PMID 3533724, PMID 7577993, PMID 3045828, PMID 3912261, PMID 16738553, PMID 10085061, PMID 7035431, PMID 6273802, PMID 2010919, PMID 2668291, PMID 8652582, PMID 3522543, PMID 9253408, PMID 3537962, PMID 3910843, PMID 9533886